Kinetic measurements of one enzymatic reaction
Acetobacter pasteurianus: pyruvate decarboxylase (EC 4.1.1.1), pdc (Q8L388). Source: Cloning and characterization of the Zymobacter palmae pyruvate decarboxylase gene (pdc) and comparison to bacterial homologues (PMID 12039744).
  - forward direction; rate law Michaelis-Menten; recombinant; pH 7, 25 °C; concentration(Pyruvate) 0 to 0.005 M, Vmax 0.001317 mol s^-1 g^-1, Km(Pyruvate) 0.0051 M
  - forward direction; rate law Michaelis-Menten; recombinant; pH 5, 25 °C; concentration(Pyruvate) 0 to 0.005 M, Km(Pyruvate) 0.00039 M, Vmax 0.001617 mol s^-1 g^-1
Bacteroides fragilis: phosphonopyruvate decarboxylase (EC 4.1.1.82).
  - forward direction; rate law Competitive inhibition; recombinant; pH 7.3, 25 °C; kcat 0.05 s^-1, concentration(Pyruvate) 0.01 M, Ki(2-Phosphonoacetaldehyde) 1.5e-05 ± 2e-06 M, concentration(2-Phosphonoacetaldehyde) 0 to 0.0003 M, concentration(unknown compound) 1.8e-06 M, Km(Pyruvate) 0.025 M
  - forward direction; rate law Michaelis-Menten; recombinant; pH 7.3, 25 °C; concentration(Pyruvate) 0.003 to 0.05 M, Km(Pyruvate) 0.025 M, kcat 0.05 s^-1, concentration(unknown compound) 1.8e-06 M
Enterobacter cloacae: indolepyruvate decarboxylase (EC 4.1.1.74), ipdC (P23234). Source: Studies on structure-function relationships of indolepyruvate decarboxylase from Enterobacter cloacae, a key enzyme of the indole acetic acid pathway (PMID 12752452).
  - forward direction; rate law Substrate inhibition; recombinant; pH 6.5, 30 °C; kcat 3.5 ± 0.08 s^-1, concentration(Pyruvate) 0 to 0.09 M, Km(Pyruvate) 0.003381 ± 0.000179 M, kcat/Km(Pyruvate) 1000 M^-1 s^-1, Ki(Pyruvate) 0.164 ± 0.016 M
Oryza sativa: pyruvate decarboxylase (EC 4.1.1.1), PDC2 (A2XFI3). Source: Purification and partial characterization of pyruvate decarboxylase from Oryza sativa L (PMID 2269301).
  - forward direction; tissue grain; cofactor Thiamine diphosphate, Mg2+; rate law Hill Cooperativity; pH 6.25, 25 °C; concentration(unknown compound) 8e-08 katal l^-1, S_half(Pyruvate) 0.00025 M, Hill coefficient(Pyruvate) 1.65, concentration(Pyruvate) 0 to 0.002 M, concentration(Mg2+) 0.0005 M, concentration(Thiamine diphosphate) 0.0001 M
  - forward direction; tissue grain; inhibited by Phosphate; cofactor Thiamine diphosphate, Mg2+; rate law Competitive inhibition; pH 6.25, 25 °C; concentration(Mg2+) 0.0005 M, concentration(Thiamine diphosphate) 0.0001 M, Ki(Phosphate) 0.012 M
  - forward direction; tissue grain; inhibited by Cl-; cofactor Thiamine diphosphate, Mg2+; rate law Competitive inhibition; pH 6.25, 25 °C; Ki(Cl-) 0.015 to 0.03 M, concentration(Mg2+) 0.0005 M, concentration(Thiamine diphosphate) 0.0001 M
  - forward direction; tissue grain; cofactor Mg2+, Thiamine diphosphate; rate law Activation; pH 6.25, 25 °C; concentration(Pyruvate) 0.0033 M, Activation constant(Mg2+) 7e-07 M, concentration(Thiamine diphosphate) 0.001 M
  - forward direction; tissue grain; cofactor Mg2+, Thiamine diphosphate; rate law Activation; pH 6.25, 25 °C; concentration(Mg2+) 0.005 M, Activation constant(Thiamine diphosphate) 5e-07 M, concentration(Pyruvate) 0.0033 M
Pseudomonas putida: benzoylformate decarboxylase (EC 4.1.1.7), mdlC (P20906). Source: Exchanging the substrate specificities of pyruvate decarboxylase from Zymomonas mobilis and benzoylformate decarboxylase from Pseudomonas putida (PMID 15930043).
  - forward direction; rate law Michaelis-Menten; recombinant; pH 6, 30 °C; kcat 0.1 s^-1, concentration(Pyruvate) 0.1 M
  - forward direction
Saccharomyces cerevisiae: pyruvate decarboxylase (EC 4.1.1.1).
  - forward direction; rate law Michaelis-Menten; recombinant; pH 6.5, 30 °C; concentration(Pyruvate) 0 to 0.05 M, kcat 12.1 ± 0.423 s^-1, Km(Pyruvate) 0.0085 ± 0.00085 M
  - forward direction; rate law Michaelis-Menten; recombinant; pH 6.5, 30 °C; concentration(Pyruvate) 0 to 0.05 M, Km(Pyruvate) 0.00292 M, kcat 9.21 s^-1
Saccharomyces cerevisiae: pyruvate decarboxylase (EC 4.1.1.1). Source: Can yeast glycolysis be understood in terms of in vitro kinetics of the constituent enzymes? Testing biochemistry (PMID 10951190).
  - forward direction; rate law Irreversible Hill Cooperativity; Km(Pyruvate) 0.00433 M, concentration(Pyruvate) 0.00185 M, Vmax 0.002903 M s^-1, Hill coefficient(Pyruvate) 1.9
Saccharomyces cerevisiae: pyruvate decarboxylase (EC 4.1.1.1). Source: Schemes of flux control in a model of Saccharomyces cerevisiae glycolysis (PMID 12180966).
  - forward direction; Hill coefficient(Pyruvate) 1.9, Km(Pyruvate) 0.00433 M, Vmax 857.8, concentration(Pyruvate) 0.001815 M
Saccharomyces cerevisiae: pyruvate decarboxylase (EC 4.1.1.1). Source: Measuring enzyme activities under standardized in vivo-like conditions for systems biology (PMID 20067525).
  - forward direction; cofactor Thiamine diphosphate
Saccharomyces cerevisiae: pyruvate decarboxylase (EC 4.1.1.1). Source: A new regulatory principle for in vivo biochemistry: pleiotropic low affinity regulation by the adenine nucleotides--illustrated for the glycolytic enzymes of Saccharomyces cerevisiae (PMID 23856461).
  - forward direction; cofactor Thiamine diphosphate; rate law Michaelis-Menten; pH 6.8, 30 °C; Vmax 2.283e-05 ± 2e-06 mol s^-1 g^-1, Km(Pyruvate) 0.0152 ± 0.0021 M, concentration(Thiamine diphosphate) 0.02 M, concentration(Pyruvate) 0 to 0.05 M
  - forward direction; activated by Mg2+, ATP; cofactor Thiamine diphosphate; rate law Activation; pH 6.8, 30 °C; concentration(ATP) 0.0001 to 0.01 M, concentration(Thiamine diphosphate) 0.02 M, concentration(Pyruvate) 0 to 0.05 M, Activation constant(ATP) 0.013 ± 0.0024 M, concentration(Mg2+) 0.0001 to 0.01 M
  - forward direction; activated by ADP, Mg2+; cofactor Thiamine diphosphate; rate law Activation; pH 6.8, 30 °C; concentration(Mg2+) 0.0001 to 0.01 M, concentration(Pyruvate) 0 to 0.05 M, concentration(ADP) 0.0001 to 0.01 M, Activation constant(ADP) 0.021 ± 0.0031 M, concentration(Thiamine diphosphate) 0.02 M
  - forward direction; activated by Mg2+; inhibited by AMP; cofactor Thiamine diphosphate; rate law Mixed inhibition; pH 6.8, 30 °C; Ki(AMP) 0.029 ± 0.0037 M, concentration(Mg2+) 0.0001 to 0.01 M, Ki(AMP) 0.0064 ± 0.0013 M, concentration(Thiamine diphosphate) 0.02 M, concentration(AMP) 0.0001 to 0.01 M, concentration(Pyruvate) 0 to 0.05 M
Saccharomyces cerevisiae: pyruvate decarboxylase (EC 4.1.1.1), PDC1 (P06169).
  - forward direction; rate law Michaelis-Menten; recombinant; pH 6.5, 30 °C; Km(Pyruvate) 0.008331 ± 0.0008293 M, kcat 3.163 ± 0.1101 s^-1, concentration(unknown compound) 1.233e-07 M, concentration(Pyruvate) 0 to 0.05 M
Saccharomyces cerevisiae: pyruvate decarboxylase (EC 4.1.1.1), PDC1 (P06169).
  - forward direction; concentration(unknown compound) 0.001068 M, kcat 12.14 s^-1, concentration(Pyruvate) 0.002108 M, Km(Pyruvate) 0.0085 M
Saccharomyces cerevisiae: pyruvate decarboxylase (EC 4.1.1.1), PDC1 (P06169). Source: Towards a full quantitative description of yeast metabolism a systematic approach for estimating the kinetic parameters of isoenzymes under in vivo like conditions (PMID 21943900).
  - forward direction; rate law Michaelis-Menten; recombinant; pH 6.5, 30 °C; concentration(Pyruvate) 0 to 0.05 M, Km(Pyruvate) 0.00841 ± 0.00045 M, kcat 12.06 ± 0.21 s^-1
  - forward direction; rate law Michaelis-Menten; recombinant; pH 6.5, 30 °C; kcat 12.42 ± 0.02 s^-1, Km(Pyruvate) 0.00828 ± 7e-05 M, concentration(Pyruvate) 0 to 0.05 M
Saccharomyces cerevisiae: pyruvate decarboxylase (EC 4.1.1.1), PDC5 (P16467).
  - forward direction; rate law Michaelis-Menten; recombinant; pH 6.5, 30 °C; concentration(Pyruvate) 0 to 0.05 M, Km(Pyruvate) 0.0114 ± 0.00065 M, concentration(unknown compound) 2.59e-07 M, kcat 1.78 ± 0.037 s^-1
Saccharomyces cerevisiae: pyruvate decarboxylase (EC 4.1.1.1), PDC5 (P16467).
  - forward direction; concentration(Pyruvate) 0.002108 M, concentration(unknown compound) 1.235e-05 M, kcat 10.32 s^-1, Km(Pyruvate) 0.00708 M
Saccharomyces cerevisiae: pyruvate decarboxylase (EC 4.1.1.1), PDC5 (P16467). Source: Towards a full quantitative description of yeast metabolism a systematic approach for estimating the kinetic parameters of isoenzymes under in vivo like conditions (PMID 21943900).
  - forward direction; rate law Michaelis-Menten; recombinant; pH 6.5, 30 °C; Km(Pyruvate) 0.00499 ± 0.00069 M, kcat 2.2 ± 0.08 s^-1, concentration(Pyruvate) 0 to 0.05 M
  - forward direction; rate law Michaelis-Menten; recombinant; pH 6.5, 30 °C; kcat 10.32 ± 0.24 s^-1, concentration(Pyruvate) 0 to 0.05 M, Km(Pyruvate) 0.00708 ± 0.00034 M
Saccharomyces cerevisiae: pyruvate decarboxylase (EC 4.1.1.1), PDC5 (P16467). Source: A model of yeast glycolysis based on a consistent kinetic characterisation of all its enzymes (PMID 23831062).
  - forward direction; rate law Michaelis-Menten; recombinant; pH 6.5, 30 °C; concentration(Pyruvate) 0 to 0.05 M, kcat 10.3 ± 0.216 s^-1, Km(Pyruvate) 0.00708 ± 0.000404 M
Saccharomyces cerevisiae: pyruvate decarboxylase (EC 4.1.1.1), PDC6 (P26263).
  - forward direction; concentration(unknown compound) 6.541e-06 M, Km(Pyruvate) 0.00292 M, concentration(Pyruvate) 0.002108 M, kcat 9.21 s^-1
Saccharomyces cerevisiae: pyruvate decarboxylase (EC 4.1.1.1), PDC6 (P26263). Source: Towards a full quantitative description of yeast metabolism a systematic approach for estimating the kinetic parameters of isoenzymes under in vivo like conditions (PMID 21943900).
  - forward direction; rate law Michaelis-Menten; recombinant; pH 6.5, 30 °C; Km(Pyruvate) 0.00292 ± 0.00037 M, concentration(Pyruvate) 0 to 0.05 M, kcat 9.21 ± 0.24 s^-1
Sarcina ventriculi: pyruvate decarboxylase (EC 4.1.1.1), ipdC_2 (Q93EN4). Source: Cloning and characterization of the Zymobacter palmae pyruvate decarboxylase gene (pdc) and comparison to bacterial homologues (PMID 12039744).
  - forward direction; rate law Allosteric activation; recombinant; pH 6.5, 25 °C; concentration(Pyruvate) 0 to 0.005 M, Vmax 0.00075 mol s^-1 g^-1, Km(Pyruvate) 0.0057 M
  - forward direction; rate law Allosteric activation; recombinant; pH 7, 25 °C; Vmax 0.0005833 mol s^-1 g^-1, concentration(Pyruvate) 0 to 0.005 M, Km(Pyruvate) 0.004 M
Scheffersomyces stipitis: pyruvate decarboxylase (EC 4.1.1.1).
  - forward direction; pH 6, 30 °C; Hill coefficient(Pyruvate) 1.4 to 1.8, Vmax 1.333e-05 to 1.833e-05 mol s^-1 g^-1, S_half(Pyruvate) 0.01 M
Triticum aestivum: pyruvate decarboxylase (EC 4.1.1.1). Source: Improved purification of pyruvate decarboxylase from wheat germ. Its partial characterisation and comparison with the yeast enzyme (PMID 3305013).
  - forward direction; tissue germ; rate law Hill Cooperativity; S_half(Pyruvate) 0.003 M, concentration(Pyruvate) 0.001 to 0.15 M, Hill coefficient(Pyruvate) 1.9
  - forward direction; tissue germ; inhibited by 2-p-Toluidinonaphthalene-6-sulfonate; rate law Competitive inhibition; concentration(Pyruvate) 0.067 M, concentration(2-p-Toluidinonaphthalene-6-sulfonate) 1e-05 to 0.001 M, Ki(2-p-Toluidinonaphthalene-6-sulfonate) 4e-05 M
Zea mays: pyruvate decarboxylase (EC 4.1.1.1). Source: Pyruvate Decarboxylase from Zea mays L. : I. Purification and Partial Characterization from Mature Kernels and Anaerobically Treated Roots (PMID 16664379).
  - forward direction; tissue root; cofactor Mg2+, Thiamine diphosphate; rate law Michaelis-Menten; pH 5.8, 25 °C; concentration(Pyruvate) 0.0001 to 0.1 M, concentration(Mg2+) 0.001 M, concentration(Thiamine diphosphate) 0.001 M, Km(Pyruvate) 0.0005 M
  - forward direction; tissue root; inhibited by K+; cofactor Thiamine diphosphate, Mg2+; rate law Competitive inhibition; pH 5.8, 25 °C; concentration(K+) 0.02 to 0.1 M, concentration(Thiamine diphosphate) 0.001 M, Ki(K+) 0.016 M, concentration(Pyruvate) 0.0005 to 0.002 M, concentration(Mg2+) 0.001 M
  - forward direction; tissue kernel; inhibited by K+; cofactor Thiamine diphosphate, Mg2+; rate law Inhibition; pH 5.8, 25 °C; concentration(Pyruvate) 0.0005 to 0.002 M, concentration(Thiamine diphosphate) 0.001 M, Ki(K+) 0.01 M, concentration(K+) 0.02 to 0.1 M, concentration(Mg2+) 0.001 M
  - forward direction; tissue root; cofactor Thiamine diphosphate, Mg2+; rate law Hill Cooperativity; pH 5.8, 25 °C; S_half(Pyruvate) 0.0012 M, concentration(Thiamine diphosphate) 0.001 M, concentration(Mg2+) 0.001 M, concentration(Pyruvate) 0 to 0.02 M, Hill coefficient(Pyruvate) 0.9 to 1.4
  - forward direction; tissue root; cofactor Mg2+, Thiamine diphosphate; rate law Hill Cooperativity; pH 6.6, 25 °C; concentration(Pyruvate) 0 to 0.02 M, concentration(Mg2+) 0.001 M, S_half(Pyruvate) 0.0076 M, concentration(Thiamine diphosphate) 0.001 M, Hill coefficient(Pyruvate) 1.3 to 1.8
  - forward direction; tissue kernel; cofactor Mg2+, Thiamine diphosphate; rate law Hill Cooperativity; pH 5.8, 25 °C; S_half(Pyruvate) 0.0009 M, concentration(Mg2+) 0.001 M, concentration(Thiamine diphosphate) 0.001 M, concentration(Pyruvate) 0 to 0.02 M, Hill coefficient(Pyruvate) 1.2 to 2.5
  - forward direction; tissue kernel; cofactor Thiamine diphosphate, Mg2+; rate law Hill Cooperativity; pH 6.6, 25 °C; Hill coefficient(Pyruvate) 1.3 to 3.2, concentration(Pyruvate) 0 to 0.02 M, concentration(Mg2+) 0.001 M, concentration(Thiamine diphosphate) 0.001 M, S_half(Pyruvate) 0.0045 M
Zymobacter palmae: pyruvate decarboxylase (EC 4.1.1.1), pdc (Q8KTX6). Source: Cloning and characterization of the Zymobacter palmae pyruvate decarboxylase gene (pdc) and comparison to bacterial homologues (PMID 12039744).
  - forward direction; rate law Michaelis-Menten; recombinant; pH 6, 25 °C; Km(Pyruvate) 0.00024 M, Vmax 0.002167 mol s^-1 g^-1, concentration(Pyruvate) 0 to 0.005 M
  - forward direction; rate law Michaelis-Menten; recombinant; pH 7, 25 °C; concentration(Pyruvate) 0 to 0.005 M, Km(Pyruvate) 0.00071 M, Vmax 0.002333 mol s^-1 g^-1
Zymomonas mobilis: pyruvate decarboxylase (EC 4.1.1.1), pdc (P06672). Source: Cloning and characterization of the Zymobacter palmae pyruvate decarboxylase gene (pdc) and comparison to bacterial homologues (PMID 12039744).
  - forward direction; rate law Michaelis-Menten; recombinant; pH 6, 25 °C; concentration(Pyruvate) 0 to 0.005 M, Km(Pyruvate) 0.00043 M, Vmax 0.001667 mol s^-1 g^-1
  - forward direction; rate law Michaelis-Menten; recombinant; pH 7, 25 °C; concentration(Pyruvate) 0 to 0.005 M, Vmax 0.0013 mol s^-1 g^-1, Km(Pyruvate) 0.00094 M
Zymomonas mobilis: pyruvate decarboxylase (EC 4.1.1.1), pdc (P06672). Source: Exchanging the substrate specificities of pyruvate decarboxylase from Zymomonas mobilis and benzoylformate decarboxylase from Pseudomonas putida (PMID 15930043).
  - forward direction; rate law Michaelis-Menten; recombinant; pH 6.5, 30 °C; kcat/Km(Pyruvate) 4.42e+05 M^-1 s^-1, kcat 486 s^-1, Km(Pyruvate) 0.0011 M, concentration(Pyruvate) 3e-05 to 0.03 M
  - forward direction

Reaction: Pyruvate <-> CO2 + Acetaldehyde (SABIO-RK)